Valine, leucine and isoleucine biosynthesis in Escherichia coli
Subsystem of Kim2021 - Development of a Genome-Scale Metabolic Model and Phenome Analysis of the Probiotic Escherichia coli Strain Nissle 1917 (BioModels BIOMD0000001062), a genome-scale metabolic model of Escherichia coli. It holds 14 reactions and 14 genes.
The model assigns no subsystems; reactions are grouped by the KEGG pathway of their KEGG reaction, so a group may be only a fragment of its pathway.

- (R)-2,3-Dihydroxy-3-methylpentanoate => (S)-3-Methyl-2-oxopentanoate + H2O in the cytosol. Dihydroxy-acid dehydratase (2,3-dihydroxy-3-methylpentanoate) (EC 4.2.1.9), encoded by ilvD [ECOLIN_RS21665].
- L-Isoleucine + 2-Oxoglutarate <=> (S)-3-Methyl-2-oxopentanoate + L-Glutamate in the cytosol. Isoleucine transaminase (EC 2.6.1.42), encoded by ilvE [ECOLIN_RS21660].
- L-Valine + 2-Oxoglutarate <=> 3-Methyl-2-oxobutanoate + L-Glutamate in the cytosol. Valine transaminase (EC 2.6.1.42, 2.6.1.6), encoded by ilvE [ECOLIN_RS21660].
- 3-Methyl-2-oxobutanoate + Acetyl-CoA + H2O => 3-Carboxy-3-hydroxy-4-methylpentanoate + CoA + H+ in the cytosol. 2-isopropylmalate synthase (EC 2.3.3.13), encoded by leuA [ECOLIN_RS00400].
- 2-Isopropylmaleate + H2O <=> 3-Carboxy-3-hydroxy-4-methylpentanoate in the cytosol. 2-isopropylmalate hydratase (EC 4.2.1.33), encoded by leuD [ECOLIN_RS00385] and leuC [ECOLIN_RS00390].
- 3-Methyl-2-oxobutanoate + L-Alanine <=> Pyruvate + L-Valine in the cytosol. Valine-pyruvate aminotransferase (EC 2.6.1.66), encoded by avtA [ECOLIN_RS20425].
- 2-Oxobutanoate + H+ + Pyruvate => (S)-2-Aceto-2-hydroxybutanoate + CO2 in the cytosol. 2-aceto-2-hydroxybutanoate synthase (EC 2.2.1.6), encoded by (ilvN [ECOLIN_RS21175] and ilvB [ECOLIN_RS21180]) or (ilvI [ECOLIN_RS00415] and ilvH [ECOLIN_RS00420]).
- H+ + 2 Pyruvate => (S)-2-Acetolactate + CO2 in the cytosol. Acetolactate synthase (EC 2.2.1.6), encoded by (ilvI [ECOLIN_RS00415] and ilvH [ECOLIN_RS00420]) or (ilvN [ECOLIN_RS21175] and ilvB [ECOLIN_RS21180]).
- 4-Methyl-2-oxopentanoate + L-Glutamate => L-Leucine + 2-Oxoglutarate in the cytosol. Leucine transaminase (irreversible) (EC 2.6.1.42, 2.6.1.6, 2.6.1.67), encoded by ilvE [ECOLIN_RS21660] or tyrB [ECOLIN_RS23420].
- 3-Carboxy-2-hydroxy-4-methylpentanoate + NAD+ => 3-Carboxy-4-methyl-2-oxopentanoate + H+ + NADH in the cytosol. 3-isopropylmalate dehydrogenase (EC 1.1.1.85), encoded by leuB [ECOLIN_RS00395].
- 3-Carboxy-4-methyl-2-oxopentanoate + H+ => 4-Methyl-2-oxopentanoate + CO2 in the cytosol. 2-Oxo-4-methyl-3-carboxypentanoate decarboxylation (EC 1.1.1.85), spontaneous (no gene).
- (R)-2,3-Dihydroxy-3-methylbutanoate => 3-Methyl-2-oxobutanoate + H2O in the cytosol. Dihydroxy-acid dehydratase (2,3-dihydroxy-3-methylbutanoate) (EC 4.2.1.9), encoded by ilvD [ECOLIN_RS21665].
- 3-Carboxy-2-hydroxy-4-methylpentanoate <=> 2-Isopropylmaleate + H2O in the cytosol. 3-isopropylmalate dehydratase (EC 4.2.1.33), encoded by leuD [ECOLIN_RS00385] and leuC [ECOLIN_RS00390].
- L-Threonine => 2-Oxobutanoate + Ammonium in the cytosol. L-threonine deaminase (EC 4.3.1.19), encoded by ilvA [ECOLIN_RS21670] or tdcB [ECOLIN_RS17940].